SF3B1: innate immunity interactions
Curated in InnateDB. Organism: Homo sapiens.

- EEB physically associates with SF3B1 (physical association). anti bait coimmunoprecipitation, epithelial cell, prostate gland, PMID 24457600
- RNF2 (RING1B) physically associates with SF3B1 (physical association). anti bait coimmunoprecipitation, epithelial cell, prostate gland, PMID 24457600